RAD34 (SGD:S000002722)
GO-CAM causal activity model. Organism: Saccharomyces cerevisiae S288C.

Annotated activities:
- RAD34 has no recorded molecular function [no data found: GO_REF:0000015]
- RAD34 acts in nucleotide-excision repair [mutant phenotype: PMID 15916602]
Other statements:
- RAD34 (located in nucleus) [high throughput direct assay: PMID 14562095]